Possible Homo sapiens genes, matched automatically to the figure's text: INS, ECT, RHO, GC

Caption: The network of differentially expressed miRNAs-mRNAs in the cGMP-PKG signalling pathway.
Paper: The Specific microRNA Profile and Functional Networks for Children with Allergic Asthma. Xiyan Zhang, et al. J Asthma Allergy. 2022;15:1179-1194. PMC9439701, F8
Pathway figure: Specific microRNA Profile and Functional Networks for Children with Allergic Asthma
